Drug: Calcium silicate (NF)
KEGG drug D03309

[Properties]
- Formula: SiO4. 2Ca
- Exact mass: 171.8818
- Mol weight: 172.24

[Efficacy]
- Pharmaceutic aid (tablet excipient)

[Interactions]
- Drug interaction

[Class]
- Gastrointestinal agent
- DG01975  Agents for peptic ulcer
- DG01954  Antacid
- DG01980  Calcium

[Classification]
- Anatomical Therapeutic Chemical (ATC) classification > A ALIMENTARY TRACT AND METABOLISM > A02 DRUGS FOR ACID RELATED DISORDERS > A02A ANTACIDS > A02AC Calcium compounds > A02AC02 Calcium silicate
- Drug groups > Gastrointestinal agent > DG01975  Agents for peptic ulcer > DG01954  Antacid
- Drug groups > Gastrointestinal agent > DG01980  Calcium

[Comment]
- ATC code: A02AC02

[Cross-references]
- CAS: 1344-95-2
- PubChem: 17397460
- ChEBI: 190294
- NIKKAJI: J43.750F
